Canonical pathway analysis using MetaCore identified EGFR, PDGFR, and mTOR signalling as the top 3 canonical pathways modulated in FCD type II patients
Genome-wide DNA Methylation and RNAseq Analyses Identify Aberrant Signalling Pathways in Focal Cortical Dysplasia (FCD) Type II. Aparna Banerjee Dixit, et al. Sci Rep. 2018;8:17976. PMC6299275, Figure 3

Canonical pathway analysis using MetaCore identified EGFR, PDGFR, and mTOR signalling as the top 3 canonical pathways modulated in FCD type II patients. Red thermometers show an object that is upregulated. The big arrows indicate the “pathway start”. GR: group relation; CS: complex subunit; B: Boxes on lines denote the type of regulation where P is phosphorylation, B is binding and Z is catalysis.

Possible Homo sapiens genes, matched automatically to the figure's text: EGF, TLR4, GHR, EGFR, AGTR1, PTMS, TRAF6, PDPK1, MAPKAPK2, FKBP8, DEPTOR, MTOR, TELO2, TTI1
